Ppia (MGI:MGI:97749)
Organism: Mus musculus
Type: Gene Ontology causal activity model

Annotated activities:
- Ppia acts causally upstream of or within neuron differentiation [mutant phenotype: PMID 16352598]
- Ppia has protein binding; input Prpf19 [physical interaction: PMID 16352598]
Other statements:
- Ppia (located in extracellular region) [direct assay: PMID 29921611]